MNXR163388: (E)-2-methylpropanal oxime,[reduced NADPH---hemoprotein reductase]:oxygen oxidoreductase

Reaction: (E)-2-methylpropanal oxime (MNXM1368666) + [Reduced NADPH---hemoprotein reductase] (MNXM728239) + O2 (MNXM735438) = 2-hydroxy-2-methylpropanenitrile (MNXM2066) + [Oxidized NADPH---hemoprotein reductase] (MNXM729103) + 2 H2O (WATER)
Not balanced or not checked.
Compounds:
- (E)-2-methylpropanal oxime (MNXM1368666; chebi:61143), C4H9NO, charge 0, SMILES CC(C)/C=N/O
- [Reduced NADPH---hemoprotein reductase] (MNXM728239; keggC:C03024)
- O2 (MNXM735438; chebi:15379), O2, charge 0, SMILES O=O
- 2-hydroxy-2-methylpropanenitrile (MNXM2066; chebi:15348), C4H7NO, charge 0, SMILES CC(C)(O)C#N
- [Oxidized NADPH---hemoprotein reductase] (MNXM729103; keggC:C03161)
- H2O (WATER; mnx:WATER), H2O, charge 0, SMILES [H]O[H]
EC numbers: 1.14.14.41 ((E)-2-methylbutanal oxime monooxygenase)

The same reaction in each source database:
- KEGG R11598 ((E)-2-methylpropanal oxime,[reduced NADPH---hemoprotein reductase]:oxygen oxidoreductase): (E)-2-Methylpropanal oxime + [Reduced NADPH---hemoprotein reductase] + Oxygen <=> Acetone cyanohydrin + [Oxidized NADPH---hemoprotein reductase] + 2 H2O
